Organism: Escherichia coli K-12

## Subunits
Ferric enterobactin transport ATP-binding protein fepC (fepC, UniProt P23878), 2 copies. Involved in nucleotide binding. Part of the binding-protein-dependent transport system for ferric enterobactin. Probably responsible for energy coupling to the transport system.
Ferric enterobactin transport system permease protein fepD (fepD, UniProt P23876). Involved in transporter activity. Part of the binding-protein-dependent transport system for ferric enterobactin. Probably responsible for the translocation of the substrate across the membrane.
Ferric enterobactin transport system permease protein fepG (fepG, UniProt P23877). Involved in transporter activity. Part of the binding-protein-dependent transport system for ferric enterobactin. Probably responsible for the translocation of the substrate across the membrane.
Ferrienterobactin-binding periplasmic protein (fepB, UniProt P0AEL6). Involved in binding. Binds ferrienterobactin; part of the binding-protein- dependent transport system for uptake of ferrienterobactin.

## Transport
Ferric enterobactin: Periplasmic Space => Cytosol; transporter in Inner Membrane
Ferric enterobactin [Periplasmic Space] + Adenosine triphosphate [Cytosol] + Water [Cytosol] => Ferric enterobactin [Periplasmic Space] + Adenosine diphosphate [Cytosol] + Hydrogen Ion [Cytosol]; enzyme in Inner Membrane

Enzyme or complex: ferric enterobactin ABC transporter